Regulon: GlpR regulon
Organism: Enterobacter sp. 638
Source: RegPrecise 3
Regulator type: Transcription factor
Regulation mode: repressor
Size: 9 genes in 5 operons
Method: comparative genomics reconstruction; positions are relative to the first gene's start codon
Biological process: Glycerol utilization
Effector: Glycerol 3-phosphate
Regulator family: DeoR
Regulator locus tag: Ent638_3832
Regulog: GlpR - Enterobacteriales

Regulated operons:
- glpF-glpK-glpX. Sites: AGCGCGAAAACGCTCA at -164 (score 4.1); TGCTCGTTAACGATAA at -101 (score 5.2). Genes: glpF (Ent638_4046): glycerol uptake facilitator protein; glpK (Ent638_4047): glycerol kinase; glpX (Ent638_4048): fructose 1,6-bisphosphatase II.
- glpR. Site: TGCGCGAAAACGAACA at -34 (score 5.2). Genes: glpR (Ent638_3832): glycerol-3-phosphate regulon repressor.
- glpD. Site: TGAGCGATATCGAACA at -50 (score 5). Genes: glpD (Ent638_3835): aerobic glycerol-3-phosphate dehydrogenase.
- glpT. Site: TGTTTGATTTCGAACA at -200 (score 4.6). Genes: glpT (Ent638_2804): glycerol-3-phosphate transporter.
- glpA-glpB-glpC. Site: TGTTCGAAATCAAACA at -68 (score 5). Genes: glpA (Ent638_2805): anaerobic glycerol-3-phosphate dehydrogenase subunit A; glpB (Ent638_2806): anaerobic glycerol-3-phosphate dehydrogenase subunit B; glpC (Ent638_2807): anaerobic glycerol-3-phosphate dehydrogenase subunit C.
